ODAM (Homo sapiens): relations recorded in Comparative Toxicogenomics Database
This database curates links between chemicals and genes. Its gene-to-gene pairs are inferred by rule, often only because both genes are linked to the same chemical, so the cited papers may not show a direct effect.

ODAM is affected by CGP 52608 [PMID 28238834]; aflatoxin B1 [PMID 27153756]; azathioprine [PMID 22623647]; benzo[a]pyrene [PMID 21632981, 26238291, 27901495]; bisphenol A [PMID 30903817]; cadmium atom [PMID 36321828]; calcitriol [PMID 21592394]; copper(II) sulfate [PMID 19549813]; cyclosporin A [PMID 20106945, 21632981, 25562108]; cytarabine [PMID 21198554]; doxorubicin [PMID 29803840]; malathion [PMID 37047231]; paracetamol [PMID 22230336]; quercetin [PMID 21632981]; testosterone [PMID 21592394]; tris(2-butoxyethyl) phosphate [PMID 29024780]; urethane [PMID 28818685].
ODAM is in a complex with RORA.